Organism: Bacillus cereus (strain ZK / E33L)

Member: tRNA (guanine-N(7)-)-methyltransferase, gene trmB (BCE33L4449), UniProt Q632Z1, EC 2.1.1.33
  guanosine(46) in tRNA + S-adenosyl-L-methionine = N(7)-methylguanosine(46) in tRNA + S-adenosyl-L-homocysteine [RHEA:42708]
  Function: Catalyzes the formation of N(7)-methylguanine at position 46 (m7G46) in tRNA.
  Evidence for the pathway: by sequence model

Pathway: N(7)-methylguanine-tRNA biosynthesis (trna modification) in Bacillus cereus (strain ZK / E33L).
